Reaction catalysed:
- 2-hydroxyethane-1-sulfonate + NAD(+) = sulfoacetaldehyde + NADH + H(+)
Rhea reactions: 2-hydroxyethane-1-sulfonate + NAD(+) = sulfoacetaldehyde + NADH + H(+) (RHEA:64516)
Pathways recorded on its proteins:
- Organosulfur degradation; alkanesulfonate degradation (1)

Swiss-Prot proteins (2 in 2 organisms):
- Bilophila wadsworthia (strain 3_1_6): sarD (E5Y946)
- Clostridium sp. (strain MSTE9): sqwF (J1H1J3)

This is EC 1.1.1.433, sulfoacetaldehyde reductase (NADH).
Class: Oxidoreductases (EC 1.-.-.-) > Acting on the CH-OH group of donors (EC 1.1.-.-) > With NAD(+) or NADP(+) as acceptor (EC 1.1.1.-)
Comments:
- The enzymes from the bacteria Bilophila wadsworthia and Clostridium sp. MSTE9 catalyze the reaction only in the reduction direction.
- In the bacterium Bifidobacterium kashiwanohense the optimal reaction pH for sulfoacetaldehyde reduction is 7.5, while that for isethionate oxidation is 10.0. cf. EC 1.1.1.313.
